A drug

## Properties
Formula: C29H22F4N4O3S
Exact mass: 582.1349
Mol weight: 582.57

## Efficacy
Glucocorticoid receptor antagonist

## Targets
NR3C1 (GR)

## Pathways of the targets
Neuroactive ligand-receptor interaction (hsa04080)

Name of this drug: Dazucorilant (USAN/INN)
KEGG drug D12638

## Classification
Target-based classification of drugs > Nuclear receptors > Estrogen like receptors > 3-Ketosteroid receptor > NR3C1 (GR)

## Comment
Treatment of Amyotrophic lateral sclerosis

## Cross-references
CAS: 1496508-34-9
PubChem: 497621051
